Olfr1497 (MGI:MGI:3031331)
GO-CAM causal activity model. Organism: Mus musculus.

Annotated activities:
- Or9q2 acts causally upstream of or within sensory perception of smell [sequence alignment: PMID 14611657]
- Or9q2 acts causally upstream of or within G protein-coupled receptor signaling pathway [sequence alignment: PMID 14611657]
- Or9q2 has olfactory receptor activity [sequence alignment: PMID 14611657]
Other statements:
- Or9q2 (located in membrane) [sequence alignment: PMID 14611657]